Operon: trxA
Species: Escherichia coli K-12 MG1655
Database: RegulonDB 14.5
Location: 3965761-3966090, forward strand
Promoter sequences: the transcription start is the capital letter

Genes in order:
1. trxA (b3781): thioredoxin 1

Transcription units:
- trxA, from promoter trxAp1 (sigma70), start -114 from trxA, sequence gcgaagtcggaaaacttctgttctgttaaatgtgttttgctcatagtgtggtagaatatcAgcttactattgctttacgaa; activated by ppGpp; repressed by CRP-cyclic-AMP; ends at a mapped terminator. Strong evidence, PMID 2423505.
- trxA, from promoter trxAp2 (sigma70), start -74 from trxA, sequence tcatagtgtggtagaatatcagcttactattgctttacgaaagcgtatccggtgaaataaAgtcaacctttagttggttaa; activated by ppGpp; ends at a mapped terminator. Strong evidence, PMID 2423505.
- trxA, from promoter trxAp3 (sigma70), start -111 from trxA, sequence aagtcggaaaacttctgttctgttaaatgtgttttgctcatagtgtggtagaatatcagcTtactattgctttacgaaagc; ends at a mapped terminator. Strong evidence, PMID 2423505.
